3,4-dimethoxydalbergione
Homo sapiens, Comparative Toxicogenomics Database, MeSH C026197

Effects on cell and tissue processes:
- 3,4-dimethoxydalbergione promotes the reaction [Temozolomide results in increased cell death], in Skin, Cell Line, Tumor (PMID 19435820)
